Pathway figure: Pathophysiological Mechanism and Clinical Treatment of Polycystic Ovary Syndrome: A Molecular and Cellular Review of the Literature
Paper: The Pathophysiological Mechanism and Clinical Treatment of Polycystic Ovary Syndrome: A Molecular and Cellular Review of the Literature. Kai-Jung Chang, et al. Int J Mol Sci. 2024 Aug;25(16). PMC11354688, F6
Candidate Homo sapiens genes, from OCR of the figure and alias matching: PRKAR1A, PRKAR1B, PRKAR2A, PRKAR2B, PRKACA, PRKACB, PRKACG, CGA, LHB, POMC, PRRT2, PRKCA, PRKCB, PRKCD, PRKCE, PRKCG, PRKCH, PRKCI, PRKCQ, PRKCZ, PRKD3, GNAO1, GNAI1, GNAI2, GNAI3, GNAT1, GNAT2, GNAT3, GNAZ, GNAS, GNAL, GNAQ, GNA11, GNA14, GNA15, GNA12, GNA13, ATP8A2, STAR, GUCY2C, CD163L1, MAPK1, MAPK3, MAPK11, MAPK12, MAPK13, MAPK14, MAPK8, MAPK9, MAPK10, EPHB2

Caption: The cell signaling pathway of steroidogenesis
